7-hydroxystaurosporine
organism not stated, Comparative Toxicogenomics Database, MeSH C054852

7-hydroxystaurosporine results in decreased activity of protein:
- CDK4, CDK6 (PMID 14653808)
- CHEK1 (PMID 19242509)
- CHEK2 (PMID 22003191)
- PDPK1 (PMID 16178010)

Effects on cell and tissue processes:
- 7-hydroxystaurosporine promotes the reaction [Cisplatin results in increased cell death] (PMID 10571245)
